YES1: innate immunity interactions
Curated in InnateDB. Organism: Homo sapiens.

- YES1 interacts with ELAVL1 (physical association; YES1 rna). coimmunoprecipitation, epithelial cell, breast adenocarcinoma cell line, PMID 16289864; anti bait coimmunoprecipitation, epithelial cell, cervical cancer cell line, PMID 19322201